Equation: L-arginyl-[protein] + H2O = L-citrullyl-[protein] + NH4(+)
Left side:
- L-arginyl-[protein]: GENERIC:10532; reactive part L-arginine residue (CHEBI:29965)
- H2O [water]: CHEBI:15377; formula H2O, charge 0; SMILES O
Right side:
- L-citrullyl-[protein]: GENERIC:10588; reactive part L-citrulline residue (CHEBI:83397)
- NH4(+) [ammonium]: CHEBI:28938; formula H4N, charge 1; SMILES [NH4+]
Reaction SMILES (left to right): *N[C@@H](CCCNC(N)=[NH2+])C(*)=O.[H]O[H]>>*N[C@@H](CCCNC(N)=O)C(*)=O.[H][N+]([H])([H])[H]
Status: approved, chemically balanced.

Enzymes curated in Swiss-Prot (13 proteins, 4 organisms):
- Homo sapiens (Human): PADI1 (Q9ULC6; experimental; PMID:12416996, PMID:27393304, PMID:30044909); PADI3 (Q9ULW8; experimental; PMID:27866708); PADI4 (Q9UM07; physiological direction left-to-right; experimental; PMID:16567635, PMID:19153223, PMID:21245532, PMID:25622091); PADI2 (Q9Y2J8; experimental; PMID:12392711, PMID:25621824, PMID:30044909)
- Mus musculus (Mouse): Padi2 (Q08642; by similarity); Padi4 (Q9Z183; physiological direction left-to-right; experimental; PMID:15339660); Padi3 (Q9Z184; by similarity); Padi1 (Q9Z185; by similarity)
- Rattus norvegicus (Rat): Padi1 (O88806; experimental; PMID:9738944); Padi4 (O88807; physiological direction left-to-right; by similarity); Padi2 (P20717; by similarity); Padi3 (P70708; by similarity)
- Ovis aries (Sheep): PADI3 (O02849; by similarity)

Literature: PMID:21245532, PMID:16567635, PMID:7217033

Enzyme classification: EC 3.5.3.15, protein-arginine deiminase
Gene Ontology function: GO:0004668 protein-arginine deiminase activity
Cross-references: MetaCyc PROTEIN-ARGININE-DEIMINASE-RXN; KEGG R02621
Rhea entry RHEA:18089.
